EC 3.5.1.88: peptide deformylase (BRENDA) (part 5 of 12)
Reaction: formyl-L-methionyl peptide + H2O = formate + methionyl peptide

Wang, Q.; Wang, J.; Cai, Z.; Xu, W. Prediction of the binding modes between BB-83698 and peptide deformylase from Bacillus stearothermophilus by docking and molecular dynamics simulation (2008), Biophys. Chem., 134, 178-184.
Organisms: Geobacillus stearothermophilus
Protein: def2 (O31410)
Natural substrates and products: the formyl moiety of newly synthesized peptides is removed by peptide deformylase
Metals and ions: Ni2+
Inhibitors (-): actinonin; BB-83698
Application: medicine (the specific bacterial requirement for peptide deformylase in protein synthesis provides a rational basis for selectivity, making it an attractive potential drug discovery target)
Names used: peptide deformylase (type I and type II)

Wang, Z.; Zhou, W. Synthesis and in vitro antibacterial activity of (2S)-N-(substitutedphenyl)-1-[(2R)-2-[(formylhydroxyamino)methyl]-1-oxohexyl]-2-pyrrolidinecarboxamides as potential peptide deformylase inhibitors (2009), Chem. Biol. Drug Des., 73, 142-146.
Organisms: Staphylococcus aureus, Staphylococcus enteridis, Staphylococcus epidermidis, Staphylococcus non-hemolyticus, Streptococcus pneumoniae
Natural substrates and products: peptide deformylase is responsible for the removal of the N-formyl group from the terminal methionine residue in bacterial protein synthesis [Staphylococcus aureus, Streptococcus pneumoniae, Staphylococcus epidermidis, Staphylococcus enteridis, Staphylococcus non-hemolyticus]
Metals and ions: Fe2+ [Staphylococcus aureus, Streptococcus pneumoniae, Staphylococcus epidermidis, Staphylococcus enteridis, Staphylococcus non-hemolyticus]
Inhibitors (-): 1-[(2R)-2-[[formyl(hydroxy)amino]methyl]hexanoyl]-N-(2-methylphenyl)-L-prolinamide [Staphylococcus aureus, Staphylococcus enteridis, Staphylococcus epidermidis, Staphylococcus non-hemolyticus, Streptococcus pneumoniae]; 1-[(2R)-2-[[formyl(hydroxy)amino]methyl]hexanoyl]-N-(3-methylphenyl)-L-prolinamide [Staphylococcus aureus, Staphylococcus enteridis, Staphylococcus epidermidis, Staphylococcus non-hemolyticus, Streptococcus pneumoniae]; 1-[(2R)-2-[[formyl(hydroxy)amino]methyl]hexanoyl]-N-(4-methoxyphenyl)-L-prolinamide [Staphylococcus aureus, Staphylococcus enteridis, Staphylococcus epidermidis, Staphylococcus non-hemolyticus, Streptococcus pneumoniae]; 1-[(2R)-2-[[formyl(hydroxy)amino]methyl]hexanoyl]-N-(4-methylphenyl)-L-prolinamide [Staphylococcus aureus, Staphylococcus enteridis, Staphylococcus epidermidis, Staphylococcus non-hemolyticus, Streptococcus pneumoniae]; 1-[(2R)-2-[[formyl(hydroxy)amino]methyl]hexanoyl]-N-(4-morpholin-4-ylphenyl)-L-prolinamide [Staphylococcus aureus, Staphylococcus enteridis, Staphylococcus epidermidis, Staphylococcus non-hemolyticus, Streptococcus pneumoniae]; 1-[(2R)-2-[[formyl(hydroxy)amino]methyl]hexanoyl]-N-(4-piperidin-1-ylphenyl)-L-prolinamide [Staphylococcus aureus, Staphylococcus enteridis, Staphylococcus epidermidis, Staphylococcus non-hemolyticus, Streptococcus pneumoniae]; 1-[(2R)-2-[[formyl(hydroxy)amino]methyl]hexanoyl]-N-(4-pyrrolidin-1-ylphenyl)-L-prolinamide [Staphylococcus aureus, Staphylococcus enteridis, Staphylococcus epidermidis, Staphylococcus non-hemolyticus, Streptococcus pneumoniae]; 1-[(2R)-2-[[formyl(hydroxy)amino]methyl]hexanoyl]-N-[4-(1H-pyrrol-1-yl)phenyl]-L-prolinamide [Staphylococcus aureus, Staphylococcus enteridis, Staphylococcus epidermidis, Staphylococcus non-hemolyticus, Streptococcus pneumoniae]; 1-[(2R)-2-[[formyl(hydroxy)amino]methyl]hexanoyl]-N-[4-(4-methylpiperazin-1-yl)phenyl]-L-prolinamide [Staphylococcus aureus, Staphylococcus enteridis, Staphylococcus epidermidis, Staphylococcus non-hemolyticus, Streptococcus pneumoniae]; 1-[(2R)-2-[[formyl(hydroxy)amino]methyl]hexanoyl]-N-[4-(4-oxidomorpholin-4-yl)phenyl]-L-prolinamide [Staphylococcus aureus, Staphylococcus enteridis, Staphylococcus epidermidis, Staphylococcus non-hemolyticus, Streptococcus pneumoniae]; BB-83698 [Staphylococcus aureus, Staphylococcus enteridis, Staphylococcus epidermidis, Staphylococcus non-hemolyticus, Streptococcus pneumoniae]; LBM-415 [Staphylococcus aureus, Staphylococcus enteridis, Staphylococcus epidermidis, Staphylococcus non-hemolyticus, Streptococcus pneumoniae]; N-(3,4-difluorophenyl)-1-[(2R)-2-[[formyl(hydroxy)amino]methyl]hexanoyl]-L-prolinamide [Staphylococcus aureus, Staphylococcus enteridis, Staphylococcus epidermidis, Staphylococcus non-hemolyticus, Streptococcus pneumoniae]; N-(3-chloro-4-morpholin-4-ylphenyl)-1-[(2R)-2-[[formyl(hydroxy)amino]methyl]hexanoyl]-L-prolinamide [Staphylococcus aureus, Staphylococcus enteridis, Staphylococcus epidermidis, Staphylococcus non-hemolyticus, Streptococcus pneumoniae]; N-(3-chloro-4-piperidin-1-ylphenyl)-1-[(2R)-2-[[formyl(hydroxy)amino]methyl]hexanoyl]-L-prolinamide [Staphylococcus aureus, Staphylococcus enteridis, Staphylococcus epidermidis, Staphylococcus non-hemolyticus, Streptococcus pneumoniae]; N-(3-chloro-4-pyrrolidin-1-ylphenyl)-1-[(2R)-2-[[formyl(hydroxy)amino]methyl]hexanoyl]-L-prolinamide [Staphylococcus aureus, Staphylococcus enteridis, Staphylococcus epidermidis, Staphylococcus non-hemolyticus, Streptococcus pneumoniae]; N-(3-fluoro-4-morpholin-4-ylphenyl)-1-[(2R)-2-[[formyl(hydroxy)amino]methyl]hexanoyl]-L-prolinamide [Staphylococcus aureus, Staphylococcus enteridis, Staphylococcus epidermidis, Staphylococcus non-hemolyticus, Streptococcus pneumoniae]; N-(3-fluoro-4-piperidin-1-ylphenyl)-1-[(2R)-2-[[formyl(hydroxy)amino]methyl]hexanoyl]-L-prolinamide [Staphylococcus aureus, Staphylococcus enteridis, Staphylococcus epidermidis, Staphylococcus non-hemolyticus, Streptococcus pneumoniae]; N-(3-fluoro-4-pyrrolidin-1-ylphenyl)-1-[(2R)-2-[[formyl(hydroxy)amino]methyl]hexanoyl]-L-prolinamide [Staphylococcus aureus, Staphylococcus enteridis, Staphylococcus epidermidis, Staphylococcus non-hemolyticus, Streptococcus pneumoniae]
Inhibitors (-): N-(4-chlorophenyl)-1-[(2R)-2-[[formyl(hydroxy)amino]methyl]hexanoyl]-L-prolinamide [Staphylococcus aureus, Staphylococcus enteridis, Staphylococcus epidermidis, Staphylococcus non-hemolyticus, Streptococcus pneumoniae]; N-(4-fluorophenyl)-1-[(2R)-2-[[formyl(hydroxy)amino]methyl]hexanoyl]-L-prolinamide [Staphylococcus aureus, Staphylococcus enteridis, Staphylococcus epidermidis, Staphylococcus non-hemolyticus, Streptococcus pneumoniae]; N-[3-chloro-4-(4-oxidomorpholin-4-yl)phenyl]-1-[(2R)-2-[[formyl(hydroxy)amino]methyl]hexanoyl]-L-prolinamide [Staphylococcus aureus, Staphylococcus enteridis, Staphylococcus epidermidis, Staphylococcus non-hemolyticus, Streptococcus pneumoniae]; N-[3-fluoro-4-(1-oxidopiperidin-1-yl)phenyl]-1-[(2R)-2-[[formyl(hydroxy)amino]methyl]hexanoyl]-L-prolinamide [Staphylococcus aureus, Staphylococcus enteridis, Staphylococcus epidermidis, Staphylococcus non-hemolyticus, Streptococcus pneumoniae]; N-[3-fluoro-4-(1H-pyrrol-1-yl)phenyl]-1-[(2R)-2-[[formyl(hydroxy)amino]methyl]hexanoyl]-L-prolinamide [Staphylococcus aureus, Staphylococcus enteridis, Staphylococcus epidermidis, Staphylococcus non-hemolyticus, Streptococcus pneumoniae]; N-[3-fluoro-4-(4-methyl-1,4-diazepan-1-yl)phenyl]-1-[(2R)-2-[[formyl(hydroxy)amino]methyl]hexanoyl]-L-prolinamide [Staphylococcus aureus, Staphylococcus enteridis, Staphylococcus epidermidis, Staphylococcus non-hemolyticus, Streptococcus pneumoniae]; N-[3-fluoro-4-(4-oxidomorpholin-4-yl)phenyl]-1-[(2R)-2-[[formyl(hydroxy)amino]methyl]hexanoyl]-L-prolinamide [Staphylococcus aureus, Staphylococcus enteridis, Staphylococcus epidermidis, Staphylococcus non-hemolyticus, Streptococcus pneumoniae]; N-[4-(4-ethylpiperazin-1-yl)-3-fluorophenyl]-1-[(2R)-2-[[formyl(hydroxy)amino]methyl]hexanoyl]-L-prolinamide [Staphylococcus aureus, Staphylococcus enteridis, Staphylococcus epidermidis, Staphylococcus non-hemolyticus, Streptococcus pneumoniae]; N-[4-(4-ethylpiperazin-1-yl)phenyl]-1-[(2R)-2-[[formyl(hydroxy)amino]methyl]hexanoyl]-L-prolinamide [Staphylococcus aureus, Staphylococcus enteridis, Staphylococcus epidermidis, Staphylococcus non-hemolyticus, Streptococcus pneumoniae]
IC50: for 1-[(2R)-2-[[formyl(hydroxy)amino]methyl]hexanoyl]-N-(3-methylphenyl)-L-prolinamide (0.049 microg/ml) [Streptococcus pneumoniae]; for 1-[(2R)-2-[[formyl(hydroxy)amino]methyl]hexanoyl]-N-(4-methoxyphenyl)-L-prolinamide (0.049 microg/ml) [Streptococcus pneumoniae]; for 1-[(2R)-2-[[formyl(hydroxy)amino]methyl]hexanoyl]-N-(4-methylphenyl)-L-prolinamide (0.049 microg/ml) [Streptococcus pneumoniae]; for 1-[(2R)-2-[[formyl(hydroxy)amino]methyl]hexanoyl]-N-[4-(1H-pyrrol-1-yl)phenyl]-L-prolinamide (0.049 microg/ml) [Streptococcus pneumoniae, Staphylococcus enteridis]; for N-(3-fluoro-4-pyrrolidin-1-ylphenyl)-1-[(2R)-2-[[formyl(hydroxy)amino]methyl]hexanoyl]-L-prolinamide (0.049 microg/ml) [Streptococcus pneumoniae]; for N-(4-chlorophenyl)-1-[(2R)-2-[[formyl(hydroxy)amino]methyl]hexanoyl]-L-prolinamide (0.049 microg/ml) [Streptococcus pneumoniae]; for N-[3-fluoro-4-(1H-pyrrol-1-yl)phenyl]-1-[(2R)-2-[[formyl(hydroxy)amino]methyl]hexanoyl]-L-prolinamide (0.049 microg/ml) [Streptococcus pneumoniae, Staphylococcus enteridis]; for 1-[(2R)-2-[[formyl(hydroxy)amino]methyl]hexanoyl]-N-(2-methylphenyl)-L-prolinamide (0.098 microg/ml) [Streptococcus pneumoniae]; for 1-[(2R)-2-[[formyl(hydroxy)amino]methyl]hexanoyl]-N-(4-pyrrolidin-1-ylphenyl)-L-prolinamide (0.098 microg/ml) [Streptococcus pneumoniae]; for 1-[(2R)-2-[[formyl(hydroxy)amino]methyl]hexanoyl]-N-[4-(4-methylpiperazin-1-yl)phenyl]-L-prolinamide (0.098 microg/ml) [Streptococcus pneumoniae]; for N-(3-chloro-4-piperidin-1-ylphenyl)-1-[(2R)-2-[[formyl(hydroxy)amino]methyl]hexanoyl]-L-prolinamide (0.098 microg/ml) [Streptococcus pneumoniae]; for N-(3-chloro-4-pyrrolidin-1-ylphenyl)-1-[(2R)-2-[[formyl(hydroxy)amino]methyl]hexanoyl]-L-prolinamide (0.098 microg/ml) [Streptococcus pneumoniae]; for N-(3-fluoro-4-morpholin-4-ylphenyl)-1-[(2R)-2-[[formyl(hydroxy)amino]methyl]hexanoyl]-L-prolinamide (0.098 microg/ml) [Streptococcus pneumoniae]; for N-(3-fluoro-4-piperidin-1-ylphenyl)-1-[(2R)-2-[[formyl(hydroxy)amino]methyl]hexanoyl]-L-prolinamide (0.098 microg/ml) [Streptococcus pneumoniae]; for N-(4-fluorophenyl)-1-[(2R)-2-[[formyl(hydroxy)amino]methyl]hexanoyl]-L-prolinamide (0.098 microg/ml) [Streptococcus pneumoniae]; for N-[4-(4-ethylpiperazin-1-yl)-3-fluorophenyl]-1-[(2R)-2-[[formyl(hydroxy)amino]methyl]hexanoyl]-L-prolinamide (0.098 microg/ml) [Streptococcus pneumoniae]; for LBM-415 (0.195 microg/ml) [Streptococcus pneumoniae]; for 1-[(2R)-2-[[formyl(hydroxy)amino]methyl]hexanoyl]-N-(3-methylphenyl)-L-prolinamide (0.195 microg/ml) [Staphylococcus aureus, Staphylococcus epidermidis]; for 1-[(2R)-2-[[formyl(hydroxy)amino]methyl]hexanoyl]-N-(4-methoxyphenyl)-L-prolinamide (0.195 microg/ml) [Staphylococcus epidermidis]; for 1-[(2R)-2-[[formyl(hydroxy)amino]methyl]hexanoyl]-N-(4-morpholin-4-ylphenyl)-L-prolinamide (0.195 microg/ml) [Streptococcus pneumoniae, Staphylococcus epidermidis, Staphylococcus enteridis]; for 1-[(2R)-2-[[formyl(hydroxy)amino]methyl]hexanoyl]-N-(4-piperidin-1-ylphenyl)-L-prolinamide (0.195 microg/ml) [Streptococcus pneumoniae]; for 1-[(2R)-2-[[formyl(hydroxy)amino]methyl]hexanoyl]-N-[4-(1H-pyrrol-1-yl)phenyl]-L-prolinamide (0.195 microg/ml) [Staphylococcus epidermidis]; for N-(3,4-difluorophenyl)-1-[(2R)-2-[[formyl(hydroxy)amino]methyl]hexanoyl]-L-prolinamide (0.195 microg/ml) [Streptococcus pneumoniae, Staphylococcus epidermidis]; for N-(3-chloro-4-morpholin-4-ylphenyl)-1-[(2R)-2-[[formyl(hydroxy)amino]methyl]hexanoyl]-L-prolinamide (0.195 microg/ml) [Streptococcus pneumoniae, Staphylococcus epidermidis, Staphylococcus enteridis]; for N-(3-chloro-4-piperidin-1-ylphenyl)-1-[(2R)-2-[[formyl(hydroxy)amino]methyl]hexanoyl]-L-prolinamide (0.195 microg/ml) [Staphylococcus aureus, Staphylococcus epidermidis]; for N-(3-chloro-4-pyrrolidin-1-ylphenyl)-1-[(2R)-2-[[formyl(hydroxy)amino]methyl]hexanoyl]-L-prolinamide (0.195 microg/ml) [Staphylococcus aureus, Staphylococcus epidermidis, Staphylococcus enteridis, Staphylococcus non-hemolyticus]; for N-(4-fluorophenyl)-1-[(2R)-2-[[formyl(hydroxy)amino]methyl]hexanoyl]-L-prolinamide (0.195 microg/ml) [Staphylococcus enteridis]
IC50: for N-[3-fluoro-4-(1H-pyrrol-1-yl)phenyl]-1-[(2R)-2-[[formyl(hydroxy)amino]methyl]hexanoyl]-L-prolinamide (0.195 microg/ml) [Staphylococcus epidermidis]; for N-[4-(4-ethylpiperazin-1-yl)phenyl]-1-[(2R)-2-[[formyl(hydroxy)amino]methyl]hexanoyl]-L-prolinamide (0.195 microg/ml) [Streptococcus pneumoniae]; for LBM-415 (0.39 microg/ml) [Staphylococcus aureus, Staphylococcus epidermidis]; for 1-[(2R)-2-[[formyl(hydroxy)amino]methyl]hexanoyl]-N-(4-methylphenyl)-L-prolinamide (0.39 microg/ml) [Staphylococcus aureus, Staphylococcus enteridis]; for 1-[(2R)-2-[[formyl(hydroxy)amino]methyl]hexanoyl]-N-(4-morpholin-4-ylphenyl)-L-prolinamide (0.39 microg/ml) [Staphylococcus aureus]; for 1-[(2R)-2-[[formyl(hydroxy)amino]methyl]hexanoyl]-N-(4-piperidin-1-ylphenyl)-L-prolinamide (0.39 microg/ml) [Staphylococcus aureus, Staphylococcus epidermidis, Staphylococcus enteridis]; for 1-[(2R)-2-[[formyl(hydroxy)amino]methyl]hexanoyl]-N-(4-pyrrolidin-1-ylphenyl)-L-prolinamide (0.39 microg/ml) [Staphylococcus epidermidis]; for 1-[(2R)-2-[[formyl(hydroxy)amino]methyl]hexanoyl]-N-[4-(1H-pyrrol-1-yl)phenyl]-L-prolinamide (0.39 microg/ml) [Staphylococcus aureus, Staphylococcus non-hemolyticus]; for 1-[(2R)-2-[[formyl(hydroxy)amino]methyl]hexanoyl]-N-[4-(4-methylpiperazin-1-yl)phenyl]-L-prolinamide (0.39 microg/ml) [Staphylococcus aureus, Staphylococcus epidermidis]; for N-(3,4-difluorophenyl)-1-[(2R)-2-[[formyl(hydroxy)amino]methyl]hexanoyl]-L-prolinamide (0.39 microg/ml) [Staphylococcus aureus, Staphylococcus enteridis]; for N-(3-chloro-4-morpholin-4-ylphenyl)-1-[(2R)-2-[[formyl(hydroxy)amino]methyl]hexanoyl]-L-prolinamide (0.39 microg/ml) [Staphylococcus aureus]; for N-(3-fluoro-4-morpholin-4-ylphenyl)-1-[(2R)-2-[[formyl(hydroxy)amino]methyl]hexanoyl]-L-prolinamide (0.39 microg/ml) [Staphylococcus aureus, Staphylococcus epidermidis]; for N-(3-fluoro-4-piperidin-1-ylphenyl)-1-[(2R)-2-[[formyl(hydroxy)amino]methyl]hexanoyl]-L-prolinamide (0.39 microg/ml) [Staphylococcus aureus, Staphylococcus epidermidis, Staphylococcus enteridis]; for N-(3-fluoro-4-pyrrolidin-1-ylphenyl)-1-[(2R)-2-[[formyl(hydroxy)amino]methyl]hexanoyl]-L-prolinamide (0.39 microg/ml) [Staphylococcus aureus, Staphylococcus epidermidis]; for N-(4-chlorophenyl)-1-[(2R)-2-[[formyl(hydroxy)amino]methyl]hexanoyl]-L-prolinamide (0.39 microg/ml) [Staphylococcus aureus, Staphylococcus epidermidis]; for N-(4-fluorophenyl)-1-[(2R)-2-[[formyl(hydroxy)amino]methyl]hexanoyl]-L-prolinamide (0.39 microg/ml) [Staphylococcus aureus, Staphylococcus epidermidis]; for N-[3-chloro-4-(4-oxidomorpholin-4-yl)phenyl]-1-[(2R)-2-[[formyl(hydroxy)amino]methyl]hexanoyl]-L-prolinamide (0.39 microg/ml) [Streptococcus pneumoniae]; for N-[3-fluoro-4-(1H-pyrrol-1-yl)phenyl]-1-[(2R)-2-[[formyl(hydroxy)amino]methyl]hexanoyl]-L-prolinamide (0.39 microg/ml) [Staphylococcus aureus, Staphylococcus non-hemolyticus]; for N-[3-fluoro-4-(4-methyl-1,4-diazepan-1-yl)phenyl]-1-[(2R)-2-[[formyl(hydroxy)amino]methyl]hexanoyl]-L-prolinamide (0.39 microg/ml) [Streptococcus pneumoniae]; for N-[3-fluoro-4-(4-oxidomorpholin-4-yl)phenyl]-1-[(2R)-2-[[formyl(hydroxy)amino]methyl]hexanoyl]-L-prolinamide (0.39 microg/ml) [Streptococcus pneumoniae]; for N-[4-(4-ethylpiperazin-1-yl)-3-fluorophenyl]-1-[(2R)-2-[[formyl(hydroxy)amino]methyl]hexanoyl]-L-prolinamide (0.39 microg/ml) [Staphylococcus epidermidis]; for LBM-415 (0.78 microg/ml) [Staphylococcus non-hemolyticus]; for 1-[(2R)-2-[[formyl(hydroxy)amino]methyl]hexanoyl]-N-(4-methoxyphenyl)-L-prolinamide (0.78 microg/ml) [Staphylococcus aureus, Staphylococcus enteridis]; for 1-[(2R)-2-[[formyl(hydroxy)amino]methyl]hexanoyl]-N-(4-methylphenyl)-L-prolinamide (0.78 microg/ml) [Staphylococcus epidermidis]; for 1-[(2R)-2-[[formyl(hydroxy)amino]methyl]hexanoyl]-N-(4-pyrrolidin-1-ylphenyl)-L-prolinamide (0.78 microg/ml) [Staphylococcus aureus]; for N-[3-fluoro-4-(1-oxidopiperidin-1-yl)phenyl]-1-[(2R)-2-[[formyl(hydroxy)amino]methyl]hexanoyl]-L-prolinamide (0.78 microg/ml) [Streptococcus pneumoniae]; for N-[3-fluoro-4-(4-methyl-1,4-diazepan-1-yl)phenyl]-1-[(2R)-2-[[formyl(hydroxy)amino]methyl]hexanoyl]-L-prolinamide (0.78 microg/ml) [Staphylococcus aureus, Staphylococcus epidermidis]
IC50: for N-[4-(4-ethylpiperazin-1-yl)phenyl]-1-[(2R)-2-[[formyl(hydroxy)amino]methyl]hexanoyl]-L-prolinamide (0.78 microg/ml) [Staphylococcus epidermidis]; for 1-[(2R)-2-[[formyl(hydroxy)amino]methyl]hexanoyl]-N-(3-methylphenyl)-L-prolinamide (1.56 microg/ml) [Staphylococcus enteridis]; for 1-[(2R)-2-[[formyl(hydroxy)amino]methyl]hexanoyl]-N-(4-pyrrolidin-1-ylphenyl)-L-prolinamide (1.56 microg/ml) [Staphylococcus enteridis]; for N-(3-chloro-4-piperidin-1-ylphenyl)-1-[(2R)-2-[[formyl(hydroxy)amino]methyl]hexanoyl]-L-prolinamide (1.56 microg/ml) [Staphylococcus enteridis]; for N-(3-fluoro-4-pyrrolidin-1-ylphenyl)-1-[(2R)-2-[[formyl(hydroxy)amino]methyl]hexanoyl]-L-prolinamide (1.56 microg/ml) [Staphylococcus enteridis, Staphylococcus non-hemolyticus]; for N-(4-chlorophenyl)-1-[(2R)-2-[[formyl(hydroxy)amino]methyl]hexanoyl]-L-prolinamide (1.56 microg/ml) [Staphylococcus enteridis]; for N-[3-chloro-4-(4-oxidomorpholin-4-yl)phenyl]-1-[(2R)-2-[[formyl(hydroxy)amino]methyl]hexanoyl]-L-prolinamide (1.56 microg/ml) [Staphylococcus enteridis]; for N-[3-fluoro-4-(1-oxidopiperidin-1-yl)phenyl]-1-[(2R)-2-[[formyl(hydroxy)amino]methyl]hexanoyl]-L-prolinamide (1.56 microg/ml) [Staphylococcus epidermidis, Staphylococcus enteridis]; for N-[3-fluoro-4-(4-methyl-1,4-diazepan-1-yl)phenyl]-1-[(2R)-2-[[formyl(hydroxy)amino]methyl]hexanoyl]-L-prolinamide (1.56 microg/ml) [Staphylococcus enteridis, Staphylococcus non-hemolyticus]; for N-[3-fluoro-4-(4-oxidomorpholin-4-yl)phenyl]-1-[(2R)-2-[[formyl(hydroxy)amino]methyl]hexanoyl]-L-prolinamide (1.56 microg/ml) [Staphylococcus epidermidis, Staphylococcus enteridis]; for N-[4-(4-ethylpiperazin-1-yl)-3-fluorophenyl]-1-[(2R)-2-[[formyl(hydroxy)amino]methyl]hexanoyl]-L-prolinamide (1.56 microg/ml) [Staphylococcus aureus, Staphylococcus enteridis]; for LBM-415 (3.13 microg/ml) [Staphylococcus enteridis]; for 1-[(2R)-2-[[formyl(hydroxy)amino]methyl]hexanoyl]-N-(2-methylphenyl)-L-prolinamide (3.13 microg/ml) [Staphylococcus epidermidis]; for 1-[(2R)-2-[[formyl(hydroxy)amino]methyl]hexanoyl]-N-(3-methylphenyl)-L-prolinamide (3.13 microg/ml) [Staphylococcus non-hemolyticus]; for 1-[(2R)-2-[[formyl(hydroxy)amino]methyl]hexanoyl]-N-(4-methylphenyl)-L-prolinamide (3.13 microg/ml) [Staphylococcus non-hemolyticus]; for 1-[(2R)-2-[[formyl(hydroxy)amino]methyl]hexanoyl]-N-(4-morpholin-4-ylphenyl)-L-prolinamide (3.13 microg/ml) [Staphylococcus non-hemolyticus]; for 1-[(2R)-2-[[formyl(hydroxy)amino]methyl]hexanoyl]-N-(4-piperidin-1-ylphenyl)-L-prolinamide (3.13 microg/ml) [Staphylococcus non-hemolyticus]; for 1-[(2R)-2-[[formyl(hydroxy)amino]methyl]hexanoyl]-N-(4-pyrrolidin-1-ylphenyl)-L-prolinamide (3.13 microg/ml) [Staphylococcus non-hemolyticus]; for 1-[(2R)-2-[[formyl(hydroxy)amino]methyl]hexanoyl]-N-[4-(4-methylpiperazin-1-yl)phenyl]-L-prolinamide (3.13 microg/ml) [Staphylococcus enteridis, Staphylococcus non-hemolyticus]; for 1-[(2R)-2-[[formyl(hydroxy)amino]methyl]hexanoyl]-N-[4-(4-oxidomorpholin-4-yl)phenyl]-L-prolinamide (3.13 microg/ml) [Streptococcus pneumoniae]; for N-(3-chloro-4-piperidin-1-ylphenyl)-1-[(2R)-2-[[formyl(hydroxy)amino]methyl]hexanoyl]-L-prolinamide (3.13 microg/ml) [Staphylococcus non-hemolyticus]; for N-(3-fluoro-4-morpholin-4-ylphenyl)-1-[(2R)-2-[[formyl(hydroxy)amino]methyl]hexanoyl]-L-prolinamide (3.13 microg/ml) [Staphylococcus enteridis]; for N-(3-fluoro-4-piperidin-1-ylphenyl)-1-[(2R)-2-[[formyl(hydroxy)amino]methyl]hexanoyl]-L-prolinamide (3.13 microg/ml) [Staphylococcus non-hemolyticus]; for N-(4-chlorophenyl)-1-[(2R)-2-[[formyl(hydroxy)amino]methyl]hexanoyl]-L-prolinamide (3.13 microg/ml) [Staphylococcus non-hemolyticus]; for N-[3-chloro-4-(4-oxidomorpholin-4-yl)phenyl]-1-[(2R)-2-[[formyl(hydroxy)amino]methyl]hexanoyl]-L-prolinamide (3.13 microg/ml) [Staphylococcus aureus, Staphylococcus epidermidis, Staphylococcus non-hemolyticus]; for N-[3-fluoro-4-(1-oxidopiperidin-1-yl)phenyl]-1-[(2R)-2-[[formyl(hydroxy)amino]methyl]hexanoyl]-L-prolinamide (3.13 microg/ml) [Staphylococcus aureus, Staphylococcus non-hemolyticus]
IC50: for N-[3-fluoro-4-(4-oxidomorpholin-4-yl)phenyl]-1-[(2R)-2-[[formyl(hydroxy)amino]methyl]hexanoyl]-L-prolinamide (3.13 microg/ml) [Staphylococcus aureus]; for N-[4-(4-ethylpiperazin-1-yl)-3-fluorophenyl]-1-[(2R)-2-[[formyl(hydroxy)amino]methyl]hexanoyl]-L-prolinamide (3.13 microg/ml) [Staphylococcus non-hemolyticus]; for N-[4-(4-ethylpiperazin-1-yl)phenyl]-1-[(2R)-2-[[formyl(hydroxy)amino]methyl]hexanoyl]-L-prolinamide (3.13 microg/ml) [Staphylococcus aureus, Staphylococcus enteridis]; for 1-[(2R)-2-[[formyl(hydroxy)amino]methyl]hexanoyl]-N-(2-methylphenyl)-L-prolinamide (6.25 microg/ml) [Staphylococcus aureus]; for 1-[(2R)-2-[[formyl(hydroxy)amino]methyl]hexanoyl]-N-(4-methoxyphenyl)-L-prolinamide (6.25 microg/ml) [Staphylococcus non-hemolyticus]; for N-(3,4-difluorophenyl)-1-[(2R)-2-[[formyl(hydroxy)amino]methyl]hexanoyl]-L-prolinamide (6.25 microg/ml) [Staphylococcus non-hemolyticus]; for N-[4-(4-ethylpiperazin-1-yl)phenyl]-1-[(2R)-2-[[formyl(hydroxy)amino]methyl]hexanoyl]-L-prolinamide (6.25 microg/ml) [Staphylococcus non-hemolyticus]; for 1-[(2R)-2-[[formyl(hydroxy)amino]methyl]hexanoyl]-N-(2-methylphenyl)-L-prolinamide (larger than 6.25 microg/ml) [Staphylococcus enteridis, Staphylococcus non-hemolyticus]; for 1-[(2R)-2-[[formyl(hydroxy)amino]methyl]hexanoyl]-N-[4-(4-oxidomorpholin-4-yl)phenyl]-L-prolinamide (larger than 6.25 microg/ml) [Staphylococcus aureus, Staphylococcus epidermidis, Staphylococcus enteridis, Staphylococcus non-hemolyticus]; for N-(3-chloro-4-morpholin-4-ylphenyl)-1-[(2R)-2-[[formyl(hydroxy)amino]methyl]hexanoyl]-L-prolinamide (larger than 6.25 microg/ml) [Staphylococcus non-hemolyticus]; for N-(3-fluoro-4-morpholin-4-ylphenyl)-1-[(2R)-2-[[formyl(hydroxy)amino]methyl]hexanoyl]-L-prolinamide (larger than 6.25 microg/ml) [Staphylococcus non-hemolyticus]; for N-(4-fluorophenyl)-1-[(2R)-2-[[formyl(hydroxy)amino]methyl]hexanoyl]-L-prolinamide (larger than 6.25 microg/ml) [Staphylococcus non-hemolyticus]; for N-[3-fluoro-4-(4-oxidomorpholin-4-yl)phenyl]-1-[(2R)-2-[[formyl(hydroxy)amino]methyl]hexanoyl]-L-prolinamide (larger than 6.25 microg/ml) [Staphylococcus non-hemolyticus]
Application: medicine (the gene encoding peptide deformylase is present in all sequenced pathogenic bacterial genomes, therefore peptide deformylase is an attractive target for antibacterial chemotherapy) [Staphylococcus aureus, Streptococcus pneumoniae, Staphylococcus epidermidis, Staphylococcus enteridis, Staphylococcus non-hemolyticus]
Names used: peptide deformylase [Staphylococcus aureus, Streptococcus pneumoniae, Staphylococcus epidermidis, Staphylococcus enteridis, Staphylococcus non-hemolyticus]

Saxena, R.; Kanudia, P.; Datt, M.; Dar, H.H.; Karthikeyan, S.; Singh, B.; Chakraborti, P.K. Three consecutive arginines are important for the mycobacterial peptide deformylase enzyme activity (2008), J. Biol. Chem., 283, 23754-23764.
Organisms: Mycobacterium tuberculosis, Mycobacterium tuberculosis H37Ra / ATCC 25177
Natural substrates and products: peptide deformylase is involved in the deformylation of the N-formyl group of newly synthesized polypeptides during protein synthesis [Mycobacterium tuberculosis, Mycobacterium tuberculosis H37Ra / ATCC 25177]
Substrates and products: formyl-Met-Ala + H2O -> formate + Met-Ala (substrate activity assay) [Mycobacterium tuberculosis, Mycobacterium tuberculosis H37Ra / ATCC 25177]
Metals and ions: Fe2+ [Mycobacterium tuberculosis]; Zn2+ [Mycobacterium tuberculosis]
Inhibitors (-): 5'-phosphothiorate modified antisense oligodeoxyribonucleotides [Mycobacterium tuberculosis]
KM: 3.4 mM for formyl-Met-Ala (mutant R79A) [Mycobacterium tuberculosis]; 4.1 mM for formyl-Met-Ala (wild-type) [Mycobacterium tuberculosis]; 5 mM for formyl-Met-Ala (mutant R79K) [Mycobacterium tuberculosis]; 5.6 mM for formyl-Met-Ala (mutant R78K) [Mycobacterium tuberculosis]; 6.4 mM for formyl-Met-Ala (mutant R78A) [Mycobacterium tuberculosis]; 6.5 mM for formyl-Met-Ala (mutant R77A) [Mycobacterium tuberculosis]; 6.9 mM for formyl-Met-Ala (mutant R77K) [Mycobacterium tuberculosis]; 9.3 mM for formyl-Met-Ala (mutant R77D) [Mycobacterium tuberculosis]; 11.7 mM for formyl-Met-Ala (mutant R78D) [Mycobacterium tuberculosis]
kcat: 0.08 s-1 for formyl-Met-Ala (mutant R79A) [Mycobacterium tuberculosis]; 0.24 s-1 for formyl-Met-Ala (mutant R79K) [Mycobacterium tuberculosis]; 0.6 s-1 for formyl-Met-Ala (mutant R77D) [Mycobacterium tuberculosis]; 0.8 s-1 for formyl-Met-Ala (mutant R78D) [Mycobacterium tuberculosis]; 1.6 s-1 for formyl-Met-Ala (mutant R77A) [Mycobacterium tuberculosis]; 1.6 s-1 for formyl-Met-Ala (mutant R78K) [Mycobacterium tuberculosis]; 1.7 s-1 for formyl-Met-Ala (mutant R78A) [Mycobacterium tuberculosis]; 1.8 s-1 for formyl-Met-Ala (mutant R77K) [Mycobacterium tuberculosis]; 5 s-1 for formyl-Met-Ala (wild-type) [Mycobacterium tuberculosis]
Variants: R77A (mutant, constructed to demonstrate that the three arginines are important for the activity of mPDF) [Mycobacterium tuberculosis]; R77D (mutant, constructed to demonstrate that the three arginines are important for the activity of mPDF) [Mycobacterium tuberculosis]; R77K (mutant, constructed to demonstrate that the three arginines are important for the activity of mPDF) [Mycobacterium tuberculosis]; R77K/R78K/R79K (mutant, constructed to demonstrate that the three arginines are important for the activity of mPDF) [Mycobacterium tuberculosis]; R78A (mutant, constructed to demonstrate that the three arginines are important for the activity of mPDF) [Mycobacterium tuberculosis]; R78D (mutant, constructed to demonstrate that the three arginines are important for the activity of mPDF) [Mycobacterium tuberculosis]; R78K (mutant, constructed to demonstrate that the three arginines are important for the activity of mPDF) [Mycobacterium tuberculosis]; R79A (mutant, constructed to demonstrate that the three arginines are important for the activity of mPDF) [Mycobacterium tuberculosis]; R79D (mutant, constructed to demonstrate that the three arginines are important for the activity of mPDF) [Mycobacterium tuberculosis]; R79k (mutant, constructed to demonstrate that the three arginines are important for the activity of mPDF) [Mycobacterium tuberculosis]
Molecular weight: 22600 Da [Mycobacterium tuberculosis]
pH optimum: 7.4 (activity assay) [Mycobacterium tuberculosis]
Temperature optimum: 30 °C (activity assay) [Mycobacterium tuberculosis]
Cloning: into a pET-vector for expression in Escherichia coli Bl21DE3 cells [Mycobacterium tuberculosis]
Purification: on a Ni2+-nitrilotriacetic acid column [Mycobacterium tuberculosis]
Application: medicine (possibility of future design of novel mycobacteria-specific peptide deformylase inhibitors) [Mycobacterium tuberculosis]
Names used: mPDF [Mycobacterium tuberculosis]; peptide deformylase [Mycobacterium tuberculosis]

Escobar-Alvarez, S.; Goldgur, Y.; Yang, G.; Ouerfelli, O.; Li, Y.; Scheinberg, D.A. Structure and activity of human mitochondrial peptide deformylase, a novel cancer target (2009), J. Mol. Biol., 387, 1211-1228.
Organisms: Homo sapiens
Protein: PDF (Q9HBH1)
Substrates and products: formyl-MAHA + H2O -> formate + MAHA (peptide substrate derived from mitochondrial cytochrome c oxidase subunit II); formyl-MEHQ + H2O -> formate + MEHQ; formyl-MFAD + H2O -> formate + MFAD (peptide substrate derived from mitochondrial cytochrome c oxidase subunit I); formyl-MFHQ + H2O -> formate + MMFQ; formyl-MGHQ + H2O -> formate + MGHQ; formyl-MLHQ + H2O -> formate + MLHQ; formyl-MLKL + H2O -> formate + MLKL (peptide substrate derived from mitochondrial NADH dehydrogenase subunit 4); formyl-MMYA + H2O -> formate + MMYA (peptide substrate derived from mitochondrial NADH dehydrogenase subunit 6); formyl-MNFA + H2O -> formate + MNFA (peptide substrate derived from mitochondrial NADH dehydrogenase subunit 3); formyl-MNPL + H2O -> formate + MNPL (peptide substrate derived from mitochondrial NADH dehydrogenase subunit 2); formyl-MPQL + H2O -> formate + MPQL (peptide substrate derived from mitochondrial ATP synthase F0 subunit 8); formyl-MRHQ + H2O -> formate + MRHQ; formyl-MTHQ + H2O -> formate + MTHQ; formyl-MTHQ + H2O -> formate + MTHQ (peptide substrate derived from mitochondrial cytochrome c oxidase subunit III); formyl-MTMH + H2O -> formate + MTMH (peptide substrate derived from mitochondrial NADH dehydrogenase subunit 5); formyl-MTPM + H2O -> formate + MTPM (peptide substrate derived from mitochondrial cytochrome b); formyl-MVHQ + H2O -> formate + MVHQ; HsPDF can process, in vitro, N-Met-formylated peptides
Metals and ions: Co2+
Inhibitors (-): actinonin; BB-83698; LBM-415
KM: 0.521 mM for formyl-MLHQ; 0.738 mM for formyl-MVHQ; 1.181 mM for formyl-MTPM; 1.351 mM for formyl-MFAD; 1.56 mM for formyl-MTHQ; 2.135 mM for formyl-MTMH; 2.287 mM for formyl-MTHQ; 2.443 mM for formyl-MNFA; 2.97 mM for formyl-MRHQ; 3.01 mM for formyl-MFHQ; 4.085 mM for formyl-MMYA; 5.14 mM for formyl-MGHQ; 5.76 mM for formyl-MLKL; 8.14 mM for formyl-MAHA; 12.44 mM for formyl-MNPL; 24.09 mM for formyl-MPQL; 42.9 mM for formyl-MEHQ
kcat: 0.00275 s-1 for formyl-MLHQ; 0.0049 s-1 for formyl-MLKL; 0.00581 s-1 for formyl-MVHQ; 0.00937 s-1 for formyl-MEHQ; 0.0134 s-1 for formyl-MFHQ; 0.0155 s-1 for formyl-MGHQ; 0.0174 s-1 for formyl-MTPM; 0.0202 s-1 for formyl-MRHQ; 0.0211 s-1 for formyl-MNPL; 0.0277 s-1 for formyl-MTHQ; 0.0283 s-1 for formyl-MPQL; 0.0362 s-1 for formyl-MTMH; 0.044 s-1 for formyl-MTHQ; 0.0502 s-1 for formyl-MNFA; 0.057 s-1 for formyl-MFAD; 0.0646 s-1 for formyl-MMYA; 0.0831 s-1 for formyl-MAHA
Localisation: mitochondrion
Subunits: dimer
pH optimum: 7.5 (activity assay)
Crystal structure: the structures of peptide deformylase and of peptide deformylase in complex with actinonin are determined at 1.7 A
Cloning: a truncated HsPDF lacking the first 63 amino acids, which correspond to the mitochondrial targeting sequence, is cloned into the vector pET-15b for expression in Escherichia coli BL21DE3 pLys cells
Purification: by chromatography on a Ni2+ Sepharose high-performance column, gel filtration and ammonium sulfate precipitation
Names used: HsPDF; peptide deformylase

Dong, M.; Liu, H. Origins of the different metal preferences of Escherichia coli peptide deformylase and Bacillus thermoproteolyticus thermolysin: a comparative quantum mechanical/molecular mechanical study (2008), J. Phys. Chem. B, 112, 10280-10290.
Organisms: Escherichia coli
Protein: def (P0A6K3)
Natural substrates and products: catalyzes the deformylation of nascent peptides in bacteria
Substrates and products: formyl-Met-Gly-Gly-CH3 + H2O -> formate + Met-Gly-Gly-CH3 (substrate used in QM-MM model)
Metals and ions: Fe2+; Zn2+
Inhibitors (-): (S)-2-O-(phosphonoxy)-L-caproyl-L-leucyl-p-nitroanilide
Names used: peptide deformylase

Moon, S.; Giglione, C.; Lee, D.Y.; An, S.; Jeong, D.H.; Meinnel, T.; An, G. Rice peptide deformylase PDF1B is crucial for development of chloroplasts (2008), Plant Cell Physiol., 49, 1536-1546.
Organisms: Oryza sativa
Protein: PDF1A (B6RGY0), PDF1B (Q5VNN5)
Natural substrates and products: the formyl group is removed from nascent proteins by peptide deformylase
Localisation: chloroplast; mitochondrion; protoplast
Source tissue: leaf
Cloning: into the pGEM vector, a GFP cassette is added in frame
Purification: protoplasts are prepared
Names used: peptide deformylase; peptide deformylase 1A; peptide deformylase 1B

Duroc, Y.; Giglione, C.; Meinnel, T. Mutations in three distinct loci cause resistance to peptide deformylase inhibitors in Bacillus subtilis (2009), Antimicrob. Agents Chemother., 53, 1673-1678.
Organisms: Bacillus subtilis
Natural substrates and products: N-formyl-L-methionine-polypeptide + H2O -> formate + L-methionine-polypeptide
Inhibitors (-): actinonin
Names used: Bacillus subtilis